EC 6.3.4.17: formate--dihydrofolate ligase

Reaction catalysed:
- 7,8-dihydrofolate + formate + ATP = 10-formyldihydrofolate + ADP + phosphate
Other names: dihydrofolate formyltransferase; formyl dihydrofolate synthase
Class: Ligases (EC 6.-.-.-) > Forming carbon-nitrogen bonds (EC 6.3.-.-) > Other carbon--nitrogen ligases (EC 6.3.4.-)
Rhea reactions: 7,8-dihydrofolate + formate + ATP = 10-formyldihydrofolate + ADP + phosphate (RHEA:24328)
